MNXR180885: alpha-1,3-glucosyltransferase (doldpglcnacglcnacman(man(manman)manman)manmanmanglc)

Reaction: Dolichyl beta-D-glucosyl phosphate (MNXM1103974) + PP-Dol(-a1)GlcNAc(4-b1)GlcNAc(4-b1)Man[(6-a1)Man[(6-a1)Man(2-a1)Man](3-a1)Man(2-a1)Man](3-a1)Man(2-a1)Man(2-a1)Man (MNXM148449) = dolichyl phosphate (MNXM1107957) + PP-Dol(-a1)GlcNAc(4-b1)GlcNAc(4-b1)Man[(6-a1)Man[(6-a1)Man(2-a1)Man](3-a1)Man(2-a1)Man](3-a1)Man(2-a1)Man(2-a1)Man(3-a1)Glc (MNXM148450)
Not balanced or not checked.

The same reaction in each source database:
- ModelSEED rxn35288 (alpha-1,3-glucosyltransferase (doldpglcnacglcnacman(man(manman)manman)manmanmanglc); R_DOLPGT1): Dolichyl beta-D-glucosyl phosphate + PP-Dol(-a1)GlcNAc(4-b1)GlcNAc(4-b1)Man[(6-a1)Man[(6-a1)Man(2-a1)Man](3-a1)Man(2-a1)Man](3-a1)Man(2-a1)Man(2-a1)Man = H+ + Dolichyl phosphate + PP-Dol(-a1)GlcNAc(4-b1)GlcNAc(4-b1)Man[(6-a1)Man[(6-a1)Man(2-a1)Man](3-a1)Man(2-a1)Man](3-a1)Man(2-a1)Man(2-a1)Man(3-a1)Glc
